IL1RAP: innate immunity interactions
Curated in InnateDB. Organism: Homo sapiens.

- IL36A physically associates with IL1RAP (physical association). fluorescence technology, T cell, T-lymphocyte cell line, PMID 14734551
- IL36B physically associates with IL1RAP (physical association). fluorescence technology, T cell, T-lymphocyte cell line, PMID 14734551
- IL36G physically associates with IL1RAP (physical association). fluorescence technology, T cell, T-lymphocyte cell line, PMID 14734551